1,2,3,6,7,8-hexachlorodibenzodioxin
Danio rerio, Comparative Toxicogenomics Database, MeSH C046838

1,2,3,6,7,8-hexachlorodibenzodioxin results in increased expression of mRNA:
- cyp1a (PMID 11337868)
